Transport systems of one family in the Transporter Classification Database (Non-Ribosomally Synthesized Channels).

Protein: XRB01538.1

Protein: KAK9820066.1

Protein: CAA2980706.1

The entry described above is Family 1.D.342 (TC 1.D.342).